Pathway: polypeptide chain elongation
Organism: Clostridioides difficile (strain 630) (Peptoclostridium difficile)

Class: Protein biosynthesis

Member: Elongation factor P, gene efp (CD630_12460), UniProt Q18BA9
  Location: Cytoplasm
  Function: Involved in peptide bond synthesis. Stimulates efficient translation and peptide-bond synthesis on native or reconstituted 70S ribosomes in vitro. Probably functions indirectly by altering the affinity of the ribosome for aminoacyl-tRNA, thus increasing their reactivity as acceptors for peptidyl transferase.
  Evidence for the pathway: by sequence model
